Pathway: fatty acid biosynthesis
Organism: Escherichia coli O157:H7 (strain EC4115 / EHEC)

Class: Lipid metabolism

Member: 3-hydroxydecanoyl-[acyl-carrier-protein] dehydratase, gene fabA (ECH74115_1118), UniProt B5YT84, EC 4.2.1.59, 5.3.3.14
  a (3R)-hydroxyacyl-[ACP] = a (2E)-enoyl-[ACP] + H2O [RHEA:13097]
  (3R)-hydroxydecanoyl-[ACP] = (2E)-decenoyl-[ACP] + H2O [RHEA:41860]
  (2E)-decenoyl-[ACP] = (3Z)-decenoyl-[ACP] [RHEA:23568]
  Location: Cytoplasm
  Evidence for the pathway: by sequence model
